MNXR180157: TR_met591_c_p

Reaction: 2,4,6-trihydroxybenzophenone (MNXM34486) [side 1] = 2,4,6-trihydroxybenzophenone (MNXM34486) [side 2]
Mass and charge balanced. Transport between compartments.
Compounds:
- 2,4,6-trihydroxybenzophenone (MNXM34486; chebi:77765), C13H9O4, charge -1, SMILES O=C(C1=CC=CC=C1)C1=C(O)C=C(O)C=C1[O-]

The same reaction in each source database:
- ModelSEED rxn32403 (TR_met591_c_p): 2,4,6-Trihydroxybenzophenone [inside] = 2,4,6-Trihydroxybenzophenone [outside]
- ModelSEED rxn32405 (TR_met591_c_r): 2,4,6-Trihydroxybenzophenone [inside] = 2,4,6-Trihydroxybenzophenone [outside]
- ModelSEED rxn32407 (TR_met591_c_v): 2,4,6-Trihydroxybenzophenone [inside] = 2,4,6-Trihydroxybenzophenone [outside]
- ModelSEED rxn32408 (TR_met591_c_x): 2,4,6-Trihydroxybenzophenone [inside] = 2,4,6-Trihydroxybenzophenone [outside]
